TEL1 (SGD:S000000184)
GO-CAM causal activity model. Organism: Saccharomyces cerevisiae S288C.

Annotated activities:
- TEL1 acts in DNA repair [PMID 25628362]
- TEL1 acts in telomere maintenance [PMID 8604297]
- TEL1 acts in double-strand break repair [PMID 17347674]
- TEL1 acts in signal transduction in response to DNA damage [PMID 17693258]
- TEL1 acts in DNA damage response [PMID 17347674]
- TEL1 has protein kinase activity [PMID 11095737]
- TEL1 has protein serine/threonine kinase activity; input RIF1 [PMID 25329891]
- TEL1 has telomeric repeat DNA binding [PMID 17656141]
Other statements:
- TEL1 (located in mitochondrion) [PMID 16823961]
- TEL1 (located in nucleus) [PMID 24150937]